OptFlux repository model iLC915: Aminoacyl-tRNA biosynthesis
Organism: Komagataella phaffii GS115
50 reactions and 41 genes.

- L-Isoleucine_C6H13NO2 + tRNA(Ile) + ATP_C10H16N5O13P3 => Diphosphate_P2H4O7 + AMP_C10H14N5O7P + L-Isoleucyl-tRNA(Ile) in the mitochondria. L-Isoleucine:tRNA(Ile) ligase (AMP-forming), encoded by PAS_chr2-1_0123.
- L-Isoleucine_C6H13NO2 + tRNA(Ile) + ATP_C10H16N5O13P3 => L-Isoleucyl-tRNA(Ile) + Diphosphate_P2H4O7 + AMP_C10H14N5O7P in the cytoplasm. L-Isoleucine:tRNA(Ile) ligase (AMP-forming), encoded by PAS_chr4_0709.
- ATP_C10H16N5O13P3 + tRNA(Lys) + L-Lysine_C6H14N2O2 => Diphosphate_P2H4O7 + L-Lysyl-tRNA + AMP_C10H14N5O7P in the mitochondria. L-Lysine:tRNALys ligase (AMP-forming), encoded by PAS_chr1-1_0047.
- L-Lysine_C6H14N2O2 + tRNA(Lys) + ATP_C10H16N5O13P3 => L-Lysyl-tRNA + Diphosphate_P2H4O7 + AMP_C10H14N5O7P in the cytoplasm. L-Lysine:tRNALys ligase (AMP-forming), encoded by PAS_chr3_0949.
- tRNA(Thr) + L-Threonine_C4H9NO3 + ATP_C10H16N5O13P3 => Diphosphate_P2H4O7 + L-Threonyl-tRNA(Thr) + AMP_C10H14N5O7P in the cytoplasm. L-Threonine:tRNA(Thr) ligase (AMP-forming), encoded by PAS_chr2-2_0238.
- L-Leucine_C6H13NO2 + ATP_C10H16N5O13P3 + tRNA(Leu) => L-Leucyl-tRNA + Diphosphate_P2H4O7 + AMP_C10H14N5O7P in the mitochondria. L-Leucine:tRNA(Leu) ligase (AMP-forming), encoded by PAS_chr1-4_0534.
- tRNA(Leu) + L-Leucine_C6H13NO2 + ATP_C10H16N5O13P3 => Diphosphate_P2H4O7 + L-Leucyl-tRNA + AMP_C10H14N5O7P in the cytoplasm. L-Leucine:tRNA(Leu) ligase (AMP-forming), encoded by PAS_chr4_0393.
- tRNA(Ala) + L-Alanine_C3H7NO2 + ATP_C10H16N5O13P3 => Diphosphate_P2H4O7 + L-Alanyl-tRNA + AMP_C10H14N5O7P in the cytoplasm. L-Alanine:tRNA(Ala) ligase (AMP-forming), encoded by PAS_chr3_0462.
- ATP_C10H16N5O13P3 + L-Alanine_C3H7NO2 + tRNA(Ala) => L-Alanyl-tRNA + Diphosphate_P2H4O7 + AMP_C10H14N5O7P in the mitochondria. L-Alanine:tRNA(Ala) ligase (AMP-forming), no gene assigned.
- tRNA(Val) + L-Valine_C5H11NO2 + ATP_C10H16N5O13P3 => Diphosphate_P2H4O7 + L-Valyl-tRNA(Val) + AMP_C10H14N5O7P in the cytoplasm. L-Valine:tRNAVal ligase (AMP-forming), encoded by PAS_chr3_0754.
- ATP_C10H16N5O13P3 + L-Valine_C5H11NO2 + tRNA(Val) => L-Valyl-tRNA(Val) + Diphosphate_P2H4O7 + AMP_C10H14N5O7P in the mitochondria. L-Valine:tRNAVal ligase (AMP-forming), encoded by PAS_chr3_0754.
- tRNA <=> tRNAP in the mitochondria. tRNA-uridine uracilmutase, encoded by (PAS_chr2-1_0777 or PAS_chr4_0178) or PAS_chr2-1_0090.
- tRNA(Tyr) + ATP_C10H16N5O13P3 + L-Tyrosine_C9H11NO3 => L-Tyrosyl-tRNA(Tyr) + Diphosphate_P2H4O7 + AMP_C10H14N5O7P in the mitochondria. L-Tyrosine:tRNA(Tyr) ligase (AMP-forming), encoded by PAS_chr3_1110.
- L-Glutamine_C5H10N2O3 + ATP_C10H16N5O13P3 + H2O_H2O + L-Glutamyl-tRNA(Gln) => Orthophosphate_H3PO4 + Glutaminyl-tRNA + ADP_C10H15N5O10P2 + L-Glutamate_C5H9NO4 in the mitochondria. Glu-tRNA(Gln):L-glutamine amido-ligase(ADP-forming), encoded by PAS_chr4_0705.
- ATP_C10H16N5O13P3 + L-Glutamate_C5H9NO4 + tRNA(Glu) => Diphosphate_P2H4O7 + L-Glutamyl-tRNA(Glu) + AMP_C10H14N5O7P in the mitochondria. L-Glutamate:tRNA(Glu) ligase (AMP-forming), encoded by PAS_chr1-1_0241.
- H2O_H2O + L-Glutamine_C5H10N2O3 + L-Glutamyl-tRNA(Gln) + ATP_C10H16N5O13P3 => ADP_C10H15N5O10P2 + Orthophosphate_H3PO4 + Glutaminyl-tRNA + L-Glutamate_C5H9NO4 in the cytoplasm. Glu-tRNA(Gln):L-glutamine amido-ligase(ADP-forming), encoded by PAS_chr2-1_0400.
- L-Glutamate_C5H9NO4 + tRNA(Glu) + ATP_C10H16N5O13P3 => Diphosphate_P2H4O7 + AMP_C10H14N5O7P + L-Glutamyl-tRNA(Glu) in the cytoplasm. L-Glutamate:tRNA(Glu) ligase (AMP-forming), encoded by PAS_chr1-4_0598.
- L-Glutamine_C5H10N2O3 + ATP_C10H16N5O13P3 + H2O_H2O + L-Aspartyl-tRNA(Asn) => Orthophosphate_H3PO4 + ADP_C10H15N5O10P2 + L-Asparaginyl-tRNA(Asn) + L-Glutamate_C5H9NO4 in the mitochondria. Asp-tRNA(Asn):L-glutamine amido-ligase (ADP-forming), encoded by PAS_chr4_0705.
- H2O_H2O + L-Glutamine_C5H10N2O3 + L-Aspartyl-tRNA(Asn) + ATP_C10H16N5O13P3 => ADP_C10H15N5O10P2 + Orthophosphate_H3PO4 + L-Glutamate_C5H9NO4 + L-Asparaginyl-tRNA(Asn) in the cytoplasm. Asp-tRNA(Asn):L-glutamine amido-ligase (ADP-forming), encoded by PAS_chr2-1_0400.
- L-Serine_C3H7NO3 + ATP_C10H16N5O13P3 + tRNA(Sec) => Diphosphate_P2H4O7 + AMP_C10H14N5O7P + L-Seryl-tRNA(Sec) in the mitochondria. L-serine:tRNASec ligase (AMP-forming), encoded by PAS_chr1-4_0104.
- tRNA(Ser) + L-Serine_C3H7NO3 + ATP_C10H16N5O13P3 => Diphosphate_P2H4O7 + AMP_C10H14N5O7P + L-Seryl-tRNA(Ser) in the cytoplasm. L-Serine:tRNA(Ser) ligase (AMP-forming), encoded by PAS_chr1-4_0463.
- tRNA(Asp) + L-Aspartate_C4H7NO4 + ATP_C10H16N5O13P3 => Diphosphate_P2H4O7 + L-Aspartyl-tRNA(Asp) + AMP_C10H14N5O7P in the cytoplasm. L-Aspartate:tRNA(Asp) ligase (AMP-forming), encoded by PAS_chr1-4_0095.
- tRNA(Sec) + L-Serine_C3H7NO3 + ATP_C10H16N5O13P3 => L-Seryl-tRNA(Sec) + Diphosphate_P2H4O7 + AMP_C10H14N5O7P in the cytoplasm. L-serine:tRNASec ligase (AMP-forming), encoded by PAS_chr1-4_0463.
- tRNA(Gly) + Glycine_C2H5NO2 + ATP_C10H16N5O13P3 => Diphosphate_P2H4O7 + AMP_C10H14N5O7P + Glycyl-tRNA(Gly) in the cytoplasm. Glycine:tRNA(Gly) ligase (AMP-forming), encoded by PAS_chr3_0376.
- ATP_C10H16N5O13P3 + tRNA(Asp) + L-Aspartate_C4H7NO4 => L-Aspartyl-tRNA(Asp) + Diphosphate_P2H4O7 + AMP_C10H14N5O7P in the mitochondria. L-Aspartate:tRNA(Asp) ligase (AMP-forming), encoded by PAS_chr4_0101.
- L-Methionine_C5H11NO2S + tRNA(Met) + ATP_C10H16N5O13P3 => L-Methionyl-tRNA + Diphosphate_P2H4O7 + AMP_C10H14N5O7P in the mitochondria. L-Methionine:tRNAMet ligase (AMP-forming), encoded by PAS_chr2-1_0396.
- L-Methionyl-tRNA + 10-Formyltetrahydrofolate_C20H23N7O7 => Tetrahydrofolate_C19H23N7O6 + N-Formylmethionyl-tRNA in the mitochondria. 10-Formyltetrahydrofolate:L-methionyl-tRNA N-formyltransferase, encoded by PAS_chr1-1_0212.
- tRNA(Tyr) + L-Tyrosine_C9H11NO3 + ATP_C10H16N5O13P3 => Diphosphate_P2H4O7 + L-Tyrosyl-tRNA(Tyr) + AMP_C10H14N5O7P in the cytoplasm. L-Tyrosine:tRNA(Tyr) ligase (AMP-forming), encoded by PAS_chr4_0522.
- L-Serine_C3H7NO3 + tRNA(Ser) + ATP_C10H16N5O13P3 => L-Seryl-tRNA(Ser) + Diphosphate_P2H4O7 + AMP_C10H14N5O7P in the mitochondria. L-Serine:tRNA(Ser) ligase (AMP-forming), encoded by PAS_chr1-4_0104.
- tRNA(Met) + L-Methionine_C5H11NO2S + ATP_C10H16N5O13P3 => Diphosphate_P2H4O7 + L-Methionyl-tRNA + AMP_C10H14N5O7P in the cytoplasm. L-Methionine:tRNAMet ligase (AMP-forming), encoded by PAS_chr2-1_0346.
- ATP_C10H16N5O13P3 + L-Asparagine_C4H8N2O3 + tRNA(Asn) => L-Asparaginyl-tRNA(Asn) + Diphosphate_P2H4O7 + AMP_C10H14N5O7P in the mitochondria. L-Asparagine:tRNA(Asn) ligase (AMP-forming), encoded by PAS_chr1-1_0392.
- tRNA(His) + ATP_C10H16N5O13P3 + L-Histidine_C6H9N3O2 => L-Histidyl-tRNA(His) + Diphosphate_P2H4O7 + AMP_C10H14N5O7P in the mitochondria. L-Histidine:tRNA(His) ligase (AMP-forming), encoded by PAS_chr1-3_0244.
- ATP_C10H16N5O13P3 + tRNA(Thr) + L-Threonine_C4H9NO3 => L-Threonyl-tRNA(Thr) + Diphosphate_P2H4O7 + AMP_C10H14N5O7P in the mitochondria. L-Threonine:tRNA(Thr) ligase (AMP-forming), encoded by PAS_chr2-1_0673.
- tRNA(Asn) + L-Asparagine_C4H8N2O3 + ATP_C10H16N5O13P3 => Diphosphate_P2H4O7 + AMP_C10H14N5O7P + L-Asparaginyl-tRNA(Asn) in the cytoplasm. L-Asparagine:tRNA(Asn) ligase (AMP-forming), encoded by PAS_chr1-1_0390.
- tRNA(Phe) + L-Phenylalanine_C9H11NO2 + ATP_C10H16N5O13P3 => Diphosphate_P2H4O7 + AMP_C10H14N5O7P + L-Phenylalanyl-tRNA(Phe) in the cytoplasm. L-Phenylalanine:tRNA(Ala) ligase (AMP-forming), encoded by PAS_chr3_0144 and PAS_chr4_0276.
- tRNA(Trp) + L-Tryptophan_C11H12N2O2 + ATP_C10H16N5O13P3 => L-Tryptophanyl-tRNA(Trp) + Diphosphate_P2H4O7 + AMP_C10H14N5O7P in the cytoplasm. L-Tryptophan -tRNA(Trp) ligase (AMP-forming), encoded by PAS_chr3_0165.
- L-Histidine_C6H9N3O2 + tRNA(His) + ATP_C10H16N5O13P3 => Diphosphate_P2H4O7 + L-Histidyl-tRNA(His) + AMP_C10H14N5O7P in the cytoplasm. L-Histidine:tRNA(His) ligase (AMP-forming), encoded by PAS_chr1-3_0244.
- ATP_C10H16N5O13P3 + tRNA(Phe) + L-Phenylalanine_C9H11NO2 => L-Phenylalanyl-tRNA(Phe) + Diphosphate_P2H4O7 + AMP_C10H14N5O7P in the mitochondria. L-Phenylalanine:tRNA(Ala) ligase (AMP-forming), encoded by PAS_chr1-4_0558.
- tRNA(Trp) + ATP_C10H16N5O13P3 + L-Tryptophan_C11H12N2O2 => L-Tryptophanyl-tRNA(Trp) + Diphosphate_P2H4O7 + AMP_C10H14N5O7P in the mitochondria. L-Tryptophan -tRNA(Trp) ligase (AMP-forming), encoded by PAS_chr2-2_0245.
- tRNA(Arg) + ATP_C10H16N5O13P3 + L-Arginine_C6H14N4O2 => L-Arginyl-tRNA(Arg) + Diphosphate_P2H4O7 + AMP_C10H14N5O7P in the mitochondria. L-Arginine:tRNA(Arg) ligase (AMP-forming), no gene assigned.
- L-Glutamine_C5H10N2O3 + tRNA(Gln) + ATP_C10H16N5O13P3 => Glutaminyl-tRNA + Diphosphate_P2H4O7 + AMP_C10H14N5O7P in the mitochondria. L-Glutamine:tRNA(Gln) ligase (AMP-forming), no gene assigned.
- tRNA(Gln) + L-Glutamine_C5H10N2O3 + ATP_C10H16N5O13P3 => Diphosphate_P2H4O7 + Glutaminyl-tRNA + AMP_C10H14N5O7P in the cytoplasm. L-Glutamine:tRNA(Gln) ligase (AMP-forming), encoded by PAS_chr3_0285.
- ATP_C10H16N5O13P3 + tRNA(Cys) + L-Cysteine_C3H7NO2S => L-Cysteinyl-tRNA(Cys) + Diphosphate_P2H4O7 + AMP_C10H14N5O7P in the mitochondria. L-Cysteine:tRNA(Cys) ligase (AMP-forming), no gene assigned.
- L-Cysteine_C3H7NO2S + tRNA(Cys) + ATP_C10H16N5O13P3 => Diphosphate_P2H4O7 + L-Cysteinyl-tRNA(Cys) + AMP_C10H14N5O7P in the cytoplasm. L-Cysteine:tRNA(Cys) ligase (AMP-forming), encoded by PAS_chr1-4_0514.
- L-Proline_C5H9NO2 + ATP_C10H16N5O13P3 + tRNA(Pro) => L-Prolyl-tRNA(Pro) + Diphosphate_P2H4O7 + AMP_C10H14N5O7P in the mitochondria. L-Proline:tRNA(Pro) ligase (AMP-forming), encoded by PAS_chr1-1_0391.
- L-Proline_C5H9NO2 + tRNA(Pro) + ATP_C10H16N5O13P3 => Diphosphate_P2H4O7 + L-Prolyl-tRNA(Pro) + AMP_C10H14N5O7P in the cytoplasm. L-Proline:tRNA(Pro) ligase (AMP-forming), encoded by PAS_chr2-2_0209.
- ATP_C10H16N5O13P3 + Glycine_C2H5NO2 + tRNA(Gly) => Diphosphate_P2H4O7 + AMP_C10H14N5O7P + Glycyl-tRNA(Gly) in the mitochondria. Glycine:tRNA(Gly) ligase (AMP-forming), encoded by PAS_chr3_0376.
- S-Adenosyl-L-methionine_C15H22N6O5S + tRNA(Ala) <=> tRNA containing N2-methylguanine + S-Adenosyl-L-homocysteine_C14H20N6O5S in the mitochondria. S-Adenosyl-L-methionine:tRNA guanine N2-methyltransferase, encoded by PAS_chr2-1_0090.
- Protein + L-Arginyl-tRNA(Arg) => L-Arginyl-protein + tRNA(Arg) in the cytoplasm. L-Arginyl-tRNA:protein arginyltransferase, encoded by PAS_chr4_0401.
- tRNA(Arg) + L-Arginine_C6H14N4O2 + ATP_C10H16N5O13P3 => Diphosphate_P2H4O7 + AMP_C10H14N5O7P + L-Arginyl-tRNA(Arg) in the cytoplasm. L-Arginine:tRNA(Arg) ligase (AMP-forming), encoded by PAS_chr3_0166.

Genes: PAS_chr2-1_0123, PAS_chr4_0709, PAS_chr1-1_0047, PAS_chr3_0949, PAS_chr2-2_0238, PAS_chr1-4_0534, PAS_chr4_0393, PAS_chr3_0462, PAS_chr3_0754, PAS_chr2-1_0777, PAS_chr4_0178, PAS_chr2-1_0090, PAS_chr3_1110, PAS_chr4_0705, PAS_chr2-1_0400, PAS_chr4_0401, PAS_chr1-4_0104, PAS_chr1-4_0463, PAS_chr1-4_0095, PAS_chr3_0376, PAS_chr4_0101, PAS_chr2-1_0396, PAS_chr4_0522, PAS_chr2-1_0346, PAS_chr1-1_0392, PAS_chr1-3_0244, PAS_chr2-1_0673, PAS_chr1-1_0390, PAS_chr3_0144, PAS_chr4_0276, PAS_chr3_0165, PAS_chr1-4_0558, PAS_chr2-2_0245, PAS_chr3_0166, PAS_chr3_0285, PAS_chr1-4_0598, PAS_chr1-1_0241, PAS_chr1-4_0514, PAS_chr1-1_0391, PAS_chr2-2_0209, PAS_chr1-1_0212